Complex: TANK-TBK1-TRAF2 complex
Species: Homo sapiens
Database: CORUM
Description: The TANK-TBK1-TRAF2 signaling complex feeds into the NIK–IKK cascade (PMID:10581243). Analysis of the SARS-CoV-2-host interactome postulates that SARS-CoV-2 ORF6 protein interacts with the TANK-TBK1-TRAF2 complex to modulate both type I IFN and NF-kappaB pathways upon infection, facilitating SARS-CoV-2 to escape from host innate immune surveillance (PMID:32838362).
Synonyms: TBK1-TANK-TRAF2 complex
Functions: regulation of DNA-templated transcription; inflammatory response; modulation by virus of host process; positive regulation of canonical NF-kappaB signal transduction; innate immune response; positive regulation of NF-kappaB transcription factor activity; defense response to virus
Cell line: HEK 293 cells
Purification: anti tag coimmunoprecipitation
Reference: PMID 10581243

Subunits (3):
- TANK (TRAF family member associated NFKB activator): TRAF family member-associated NF-kappa-B activator
- TBK1 (TANK binding kinase 1): Serine/threonine-protein kinase TBK1
- TRAF2 (TNF receptor associated factor 2): TNF receptor-associated factor 2
